Ortholog: ATP-binding cassette, subfamily D (ALD), member 2
KEGG ortholog K05676
Symbol: ABCD2, ALDL1
EC: 7.6.2.4

Pathways
  ABC transporters (map02010)
  Peroxisome (map04146)

Functional classification
  KEGG Orthology (KO) > Brite Hierarchies > Protein families: signaling and cellular processes > Transporters
  Enzymes > 7. Translocases > 7.6  Catalysing the translocation of other compounds > 7.6.2  Linked to the hydrolysis of a nucleoside triphosphate > 7.6.2.4  ABC-type fatty-acyl-CoA transporter
  Transporters > ABC transporters, eukaryotic type > ABCD (ALD) subfamily > ABCD2 subgroup

Genes in model organisms
  Homo sapiens (human): ABCD2
  Mus musculus (house mouse): Abcd2
  Drosophila melanogaster (fruit fly): Abcd1
  Caenorhabditis elegans (nematode): pmp-4
  Rattus norvegicus (rat): Abcd2
  Danio rerio (zebrafish): abcd2

Cross-references
  TC: 3.A.1.203.7

References
  Park CY et al. ABCD2 is a direct target of beta-catenin and TCF-4: implications for X-linked adrenoleukodystrophy therapy. PLoS One 8:e56242 (2013) doi:10.1371/journal.pone.0056242
